Type: microRNA
Organism: Homo sapiens

Targets:
[this microRNA] up-regulates Apoptosis (phenotype). PMID 26344767
[this microRNA] up-regulates Cell_death (phenotype) (indirect). PMID 26055960
[this microRNA] down-regulates Proliferation (phenotype). PMID 19219026

Regulator: miR-495
Identifier: URS000075C517_9606